Reaction: dTDP (MNXM152) [side 1] + dGTP (MNXM344) [side 2] = dTDP (MNXM152) [side 2] + dGTP (MNXM344) [side 1]
Mass and charge balanced. Transport between compartments.
Compounds:
- dTDP (MNXM152; chebi:58369), C10H13N2O11P2, charge -3, SMILES CC1=CN([C@H]2C[C@H](O)[C@@H](COP(=O)([O-])OP(=O)([O-])[O-])O2)C(=O)NC1=O
- dGTP (MNXM344; chebi:61429), C10H12N5O13P3, charge -4, SMILES NC1=NC2=C(N=CN2[C@H]2C[C@H](O)[C@@H](COP(=O)([O-])OP(=O)([O-])OP(=O)([O-])[O-])O2)C(=O)N1

The same reaction in each source database:
- BiGG: DTDP C10H13N2O11P2 [cytosol] + DGTP C10H12N5O13P3 [mitochondrion] = DGTP C10H12N5O13P3 [cytosol] + DTDP C10H13N2O11P2 [mitochondrion]
- VMH: dGTP [cytosol] + dTDP [mitochondrion] => dGTP [mitochondrion] + dTDP [cytosol]

Names: DGTP transport via dTDP antiport

Source identifiers: BiGG DNDPt61m, VMH DNDPt61m
MetaNetX MNXR97675
